Amino sugar and nucleotide sugar metabolism (pathway)

ModelSEED model template for Gram-negative bacteria, version 7. Each reaction is followed by the functional roles that bring it into a model.

H2O + Chitobiose => 2 N-Acetyl-D-glucosamine (rxn00016; conditional)
  requires: Beta-hexosaminidase (EC 3.2.1.52) OR Beta N-acetyl-glucosaminidase (EC 3.2.1.52)
H2O + N-Acetyl-D-glucosamine <=> Acetate + GLUM (rxn00891; conditional)
Acetyl-CoA + GLUM => CoA + H+ + N-Acetyl-D-glucosamine (rxn00895; conditional)
ATP + N-Acetyl-D-glucosamine => ADP + H+ + N-Acetyl-D-glucosamine 6-phosphate (rxn00892; conditional)
  requires: predicted N-acetylglucosamine kinase, glucokinase-like (EC 2.7.1.59) OR N-acetyl-D-glucosamine kinase (EC 2.7.1.59)
H2O + N-Acetyl-D-glucosamine 6-phosphate <=> Acetate + D-Glucosamine phosphate (rxn01484; conditional)
  requires: N-acetylglucosamine-6-phosphate deacetylase (EC 3.5.1.25) OR N-acetylgalactosamine-6-phosphate deacetylase
H2O + D-Glucosamine phosphate => NH3 + D-fructose-6-phosphate (rxn00552; conditional)
  requires: Glucosamine-6-phosphate deaminase (EC 3.5.99.6) OR Glucosamine-6-phosphate deaminase [isomerizing], alternative (EC 3.5.99.6)
L-Glutamine + D-fructose-6-phosphate <=> L-Glutamate + D-Glucosamine phosphate (rxn00555; conditional)
  requires: Glutamine--fructose-6-phosphate aminotransferase [isomerizing] (EC 2.6.1.16)
Acetyl-CoA + D-Glucosamine phosphate => CoA + H+ + N-Acetyl-D-glucosamine 6-phosphate (rxn01483; conditional)
  requires: Glucosamine 6-phosphate N-acetyltransferase (EC 2.3.1.4)
N-Acetyl-D-glucosamine 6-phosphate <=> N-Acetyl-D-glucosamine1-phosphate (rxn01505; conditional)
  requires: Phosphoacetylglucosamine mutase (EC 5.4.2.3)
UTP + N-Acetyl-D-glucosamine1-phosphate => PPi + UDP-N-acetylglucosamine (rxn00293; conditional)
  requires: (Glucosamine-1-phosphate N-acetyltransferase (EC 2.3.1.157) AND N-acetylglucosamine-1-phosphate uridyltransferase (EC 2.7.7.23)) OR N-acetylglucosamine-1-phosphate uridyltransferase eukaryotic (EC 2.7.7.23)
H2O + UDP-N-acetylglucosamine => UDP + N-Acetyl-D-mannosamine (rxn00292; conditional)
  requires: UDP-N-acetylglucosamine 2-epimerase (EC 5.1.3.14) OR UDP-N-acetylglucosamine 2-epimerase (hydrolyzing) (EC 3.2.1.183)
H2O + Phosphoenolpyruvate + N-Acetyl-D-mannosamine => Phosphate + Neu5Ac (rxn01316; conditional)
  requires: N-acetylneuraminate synthase (EC 2.5.1.56)
CTP + Neu5Ac => PPi + H+ + CMP-N-acetylneuraminate (rxn00827; conditional)
  requires: N-Acetylneuraminate cytidylyltransferase (EC 2.7.7.43)
UDP-glucose <=> UDP-galactose (rxn00214; conditional)
  requires: UDP-glucose 4-epimerase (EC 5.1.3.2)
H2O + 2 NAD + UDP-galactose <=> 2 NADH + 3 H+ + UDPgalacturonate (rxn00354; gapfilling)
PPi + UDPgalacturonate <=> UTP + D-Galacturonate 1-phosphate (rxn01909; conditional)
UTP + D-Galactose 1-phosphate => PPi + UDP-galactose (rxn00355; conditional)
  requires: Galactose-1-phosphate uridylyltransferase (EC 2.7.7.10)
UDP-glucose + D-Galactose 1-phosphate <=> UDP-galactose + Glucose-1-phosphate (rxn00701; conditional)
  requires: UDP-glucose---hexose-1-phosphate uridylyltransferase (EC 2.7.7.12) AND Galactose-1-phosphate uridylyltransferase (EC 2.7.7.10) AND Galactose-1-phosphate uridylyltransferase (EC 2.7.7.12)
ATP + Glucose-1-phosphate => PPi + ADPglucose (rxn00695; conditional)
  requires: Glucose-1-phosphate adenylyltransferase (EC 2.7.7.27) AND Glycogen biosynthesis protein GlgD, glucose-1-phosphate adenylyltransferase family
UDP-glucose <=> H2O + UDP-4-oxo-6-deoxy-D-glucose (rxn00215; conditional)
  requires: UDP-glucose 4,6-dehydratase (EC 4.2.1.76)
ATP + Galactose => ADP + H+ + D-Galactose 1-phosphate (rxn00808; conditional)
  requires: Galactokinase (EC 2.7.1.6)
ATP + alpha-D-Galactose <=> ADP + H+ + D-Galactose 1-phosphate (rxn15121; conditional)
  requires: Galactokinase (EC 2.7.1.6)
ATP + D-Mannose => ADP + H+ + D-mannose-6-phosphate (rxn00975; conditional)
  requires: Hexokinase (EC 2.7.1.1)
D-mannose-6-phosphate <=> D-Mannose1-phosphate (rxn01329; conditional)
  requires: Phosphomannomutase (EC 5.4.2.8) OR Phosphomannomutase (EC 5.4.2.8) => Colanic acid
GDP + D-Mannose1-phosphate => Phosphate + GDP-mannose (rxn00640; conditional)
  requires: Mannose-1-phosphate guanylyltransferase (GDP) (EC 2.7.7.22) OR Mannose-1-phosphate guanylyltransferase (EC 2.7.7.13 ) OR Mannose-1-phosphate guanylyltransferase (EC 2.7.7.13) => Colanic acid
H2O + 2 NAD + GDP-mannose <=> 2 NADH + 3 H+ + GDP-D-mannuronate (rxn00638; conditional)
  requires: GDP-mannose 6-dehydrogenase (EC 1.1.1.132)
H+ + UDPglucuronate => CO2 + UDP-xylose (rxn01007; conditional)
  requires: UDP-glucuronate decarboxylase (EC 4.1.1.35)
UTP + alpha-D-Xylose 1-phosphate => PPi + H+ + UDP-xylose (rxn01074; conditional)
UDP-L-arabinose <=> UDP-xylose (rxn01075; conditional)
UDPglucuronate <=> UDPgalacturonate (rxn01008; conditional)
H+ + UDPgalacturonate => CO2 + UDP-L-arabinose (rxn01910; conditional)
UTP + beta-L-Arabinose 1-phosphate => PPi + UDP-L-arabinose (rxn06306; conditional)
H+ + UDPglucuronate => CO2 + UDP-apiose (rxn01009; gapfilling)
UDPglucuronate <=> UDP-L-iduronate (rxn01010; conditional)
ATP + L-Arabinose => ADP + H+ + beta-L-Arabinose 1-phosphate (rxn01287; conditional)
ATP + D-Galacturonate => ADP + H+ + D-Galacturonate 1-phosphate (rxn01455; conditional)
D-Glucosamine1-phosphate <=> D-Glucosamine phosphate (rxn01485; conditional)
  requires: Phosphoglucosamine mutase (EC 5.4.2.10)
ATP + GLUM => ADP + H+ + D-Glucosamine phosphate (rxn01439; conditional)
ATP + L-Fucose => ADP + H+ + L-Fucose 1-phosphate (rxn02262; conditional)
GTP + L-Fucose 1-phosphate => PPi + GDP-L-fucose (rxn01431; conditional)
NADP + GDP-L-fucose <=> NADPH + H+ + GDP-4-dehydro-D-rhamnose (rxn03962; conditional)
  requires: GDP-L-fucose synthetase (EC 1.1.1.271)
NAD + GDP-6-deoxy-D-talose <=> NADH + H+ + GDP-4-dehydro-D-rhamnose (rxn02437; conditional)
NAD + GDP-D-rhamnose <=> NADH + H+ + GDP-4-dehydro-D-rhamnose (rxn02438; conditional)
NADP + GDP-6-deoxy-D-talose <=> NADPH + H+ + GDP-4-dehydro-D-rhamnose (rxn02439; conditional)
NADP + GDP-D-rhamnose <=> NADPH + H+ + GDP-4-dehydro-D-rhamnose (rxn02440; conditional)
H2O + NAD + CDP-4-dehydro-3,6-dideoxy-D-glucose <=> NADH + H+ + CDP-4-dehydro-6-deoxy-D-glucose (rxn02432; conditional)
H2O + NADP + CDP-4-dehydro-3,6-dideoxy-D-glucose <=> NADPH + H+ + CDP-4-dehydro-6-deoxy-D-glucose (rxn02433; conditional)
CTP + NeuNGc => PPi + H+ + CMP-NeuNGc (rxn02943; conditional)
NADPH + H+ + CDP-4-dehydro-3,6-dideoxy-D-glucose <=> NADP + CDPparatose (rxn02974; gapfilling)
CDPparatose <=> CDPtyvelose (rxn02975; conditional)
  requires: CDP-paratose 2-epimerase (EC 5.1.3.10)
Acetyl-CoA + D-Glucosamine1-phosphate => CoA + H+ + N-Acetyl-D-glucosamine1-phosphate (rxn03638; conditional)
  requires: Glucosamine-1-phosphate N-acetyltransferase (EC 2.3.1.157) AND N-acetylglucosamine-1-phosphate uridyltransferase (EC 2.7.7.23)
UDP-glucose + Sulfite <=> H2O + UDP-6-sulfoquinovose (rxn04027; conditional)
D-Mannose + Protein N-pros-phosphohistidine <=> D-mannose-6-phosphate + Protein histidine (rxn06201; conditional)
D-Glucose + Protein N-pros-phosphohistidine <=> D-glucose-6-phosphate + Protein histidine (rxn06231; conditional)
Glucose-1-phosphate <=> D-glucose-6-phosphate (rxn00704; conditional)
  requires: Phosphoglucomutase (EC 5.4.2.2)
NAD + UDPglucuronate => NADH + CO2 + UDP-L-Ara4O (rxn07473; conditional)
  requires: UDP-glucuronic acid dehydrogenase (UDP-4-keto-hexauronic acid decarboxylating) (EC 1.1.1.305) AND UDP-glucuronic acid oxidase (UDP-4-keto-hexauronic acid decarboxylating) (EC 1.1.1.305)
L-Glutamate + UDP-L-Ara4O <=> 2-Oxoglutarate + UDP-L-Ara4N (rxn07474; conditional)
  requires: UDP-4-amino-4-deoxy-L-arabinose--oxoglutarate aminotransferase (EC 2.6.1.87)
2-Oxoglutarate + UDP-2-acetamido-4-amino-2,4,6-trideoxyglucose <=> L-Glutamate + UDP-2-acetamido-4-dehydro-2,6-dideoxyglucose (rxn03122; conditional)
H2O + MurNAc 6-phosphate <=> H+ + D-Lactate + N-Acetyl-D-glucosamine 6-phosphate (rxn08044; conditional)
  requires: N-acetylmuramic acid 6-phosphate etherase OR N-acetylmuramic acid 6-phosphate etherase (EC 4.2.1.126)
N-Acetyl-D-glucosamine 6-phosphate <=> N-Acetylmannosamine 6-phosphate (rxn01506; conditional)
  requires: N-acetylmannosamine-6-phosphate 2-epimerase (EC 5.1.3.9)
Phosphate + N-Acetylneuraminate 9-phosphate <=> H2O + Phosphoenolpyruvate + H+ + N-Acetylmannosamine 6-phosphate (rxn03064; conditional)
H2O + N-Acetylneuraminate 9-phosphate => Phosphate + H+ + Neu5Ac (rxn01317; conditional)
Neu5Ac <=> Pyruvate + N-Acetyl-D-mannosamine (rxn01322; conditional)
  requires: N-acetylneuraminate lyase (EC 4.1.3.3)
ATP + N-Acetyl-D-mannosamine => ADP + H+ + N-Acetylmannosamine 6-phosphate (rxn01951; conditional)
  requires: N-acetylmannosamine kinase (EC 2.7.1.60)
NADPH + H+ + CDP-4-dehydro-3,6-dideoxy-D-glucose <=> NADP + CDP-abequose (rxn13999; conditional)
NADH + H+ + CDP-4-dehydro-3,6-dideoxy-D-glucose epimer <=> NAD + CDP-ascarylose (rxn14262; gapfilling)
NADPH + H+ + CDP-4-dehydro-3,6-dideoxy-D-glucose epimer <=> NADP + CDP-ascarylose (rxn14378; gapfilling)
ATP + alpha-D-Glucose <=> ADP + H+ + alpha-D-Glucose 6-phosphate (rxn15249; conditional)
  requires: Glucokinase (EC 2.7.1.2) OR Hexokinase (EC 2.7.1.1)
Glucose-1-phosphate <=> alpha-D-Glucose 6-phosphate (rxn20583; conditional)
  requires: Phosphoglucomutase (EC 5.4.2.2)
UDP-N-acetylglucosamine <=> UDP-N-acetyl-D-galactosamine (rxn00295; conditional)
  requires: UDP-N-acetylglucosamine 4-epimerase (EC 5.1.3.7) OR UDP-N-acetylglucosaminuronic acid 4-epimerase (EC 5.1.3.7)
H2O + 2 NAD + UDP-N-acetyl-D-galactosamine <=> 2 NADH + 3 H+ + UDP-N-acetyl-D-galactosaminuronic acid (rxn04703; gapfilling)
UDP-N-acetyl-D-glucosaminouronate <=> UDP-N-acetyl-D-galactosaminuronic acid (rxn14342; conditional)
UDP-N-acetylglucosamine <=> UDP-N-acetyl-D-mannosamine (rxn00297; conditional)
  requires: UDP-N-acetylglucosamine 2-epimerase (EC 5.1.3.14)
UDP + N-Acetyl-D-mannosamine <=> H2O + UDP-N-acetyl-D-mannosamine (rxn01953; conditional)
N-Acetyl-D-glucosamine <=> N-Acetyl-D-mannosamine (rxn00897; conditional)
  requires: N-acylglucosamine 2-epimerase (EC 5.1.3.8)
H2O + 2 NAD + UDP-N-acetylglucosamine <=> 2 NADH + 3 H+ + UDP-N-acetyl-D-glucosaminouronate (rxn00298; conditional)
  requires: UDP-N-acetyl-D-glucosamine 6-dehydrogenase (EC 1.1.1.136) OR UDP-N-acetylglucosamine 6-dehydrogenase (EC 1.1.1.136)
UDP-N-acetylglucosamine + Phosphoenolpyruvate => Phosphate + UDP-N-acetylglucosamine enolpyruvate (rxn00461; conditional)
  requires: UDP-N-acetylglucosamine 1-carboxyvinyltransferase (EC 2.5.1.7)
NAD + UDP-MurNAc <=> NADH + H+ + UDP-N-acetylglucosamine enolpyruvate (rxn02284; conditional)
GTP + D-Mannose1-phosphate => PPi + GDP-mannose (rxn00641; conditional)
  requires: Mannose-1-phosphate guanylyltransferase (EC 2.7.7.13 )
GDP-mannose => H2O + GDP-4-dehydro-D-rhamnose (rxn00642; conditional)
  requires: GDP-mannose 4,6-dehydratase (EC 4.2.1.47)
GTP + Glucose-1-phosphate => PPi + GDP-glucose (rxn00700; conditional)
CTP + Glucose-1-phosphate => PPi + CDP-glucose (rxn00702; conditional)
  requires: Glucose-1-phosphate cytidylyltransferase (EC 2.7.7.33)
CDP-glucose => H2O + CDP-4-dehydro-6-deoxy-D-glucose (rxn01750; conditional)
  requires: Similar to CDP-glucose 4,6-dehydratase (EC 4.2.1.45) OR CDP-glucose 4,6-dehydratase (EC 4.2.1.45)
NADP + UDP-MurNAc <=> NADPH + H+ + UDP-N-acetylglucosamine enolpyruvate (rxn02285; conditional)
  requires: UDP-N-acetylenolpyruvoylglucosamine reductase (EC 1.1.1.158) OR UDP-N-acetylenolpyruvoylglucosamine reductase (EC 1.3.1.98)
H2O + 2 NAD + UDP-N-acetyl-D-mannosamine <=> 2 NADH + 3 H+ + UDP-N-acetyl-D-mannosaminouronate (rxn02377; conditional)
  requires: UDP-N-acetyl-D-mannosamine dehydrogenase (EC 1.1.1.-) OR UDP-N-acetyl-D-mannosamine dehydrogenase (EC 1.1.1.336)
GLUM + Protein N-pros-phosphohistidine <=> D-Glucosamine phosphate + Protein histidine (rxn06202; conditional)
N-Acetyl-D-glucosamine + Protein N-pros-phosphohistidine <=> N-Acetyl-D-glucosamine 6-phosphate + Protein histidine (rxn06883; conditional)
10-Formyltetrahydrofolate + UDP-L-Ara4N <=> H+ + Tetrahydrofolate + UDP-L-Ara4FN (rxn07475; conditional)
  requires: UDP-4-amino-4-deoxy-L-arabinose formyltransferase (EC 2.1.2.13)
H+ + Undecaprenylphosphate + UDP-L-Ara4FN <=> UDP + Undecaprenyl phosphate alpha-L-Ara4FN (rxn07476; conditional)